Type: protein
Organism: Homo sapiens

Targets:
- [this protein] up-regulates IRAK1 by ubiquitination. PMID 17997719
- [this protein] up-regulates the activity of NLRP3 by ubiquitination. PMID 29674674

Regulator: PELI2
Identifier: Q9HAT8
Protein name: E3 ubiquitin-protein ligase pellino homolog 2